Caption: A schematic model for mechanical force-induced glomerular podocyte apoptosis. Shear stress induces c-Src phosphorylation, which stimulates PLD activity and PA formation. PA further activates mTOR signaling which leads to podocyte mass increase, hypertrophy and apoptosis as well as proteinuria.
Paper: Shear stress induces cell apoptosis via a c-Src-phospholipase D-mTOR signaling pathway in cultured podocytes. Chunfa Huang, et al. Exp Cell Res. ;318(10):1075-1085. PMC3345072, Fig. 7
Pathway figure: Schematic model for mechanical force-induced glomerular podocyte apoptosis
